Compound: Deoxygomisin A
KEGG compound C10555
Also called: (+)-gamma-Schizandrin

Properties:
* Formula: C23H28O6
* Exact mass: 400.1886
* Mol weight: 400.46

Classification:
* Phytochemical compounds > Phenylpropanoids > Lignans > Lignans

Cross-references:
* CAS: 82467-52-5
* PubChem: 12738
* KNApSAcK: C00002596 C00007216
* NIKKAJI: J1.033.305I
